Relations of Homo sapiens NCOA5 in Comparative Toxicogenomics Database, through Pathway Commons
Gene-to-gene relations here were derived automatically, often by joining two papers through a shared chemical. They need not mean that one gene acts on the other.

NCOA5 has its expression controlled by FGF2 [PMID 37664457].
NCOA5 has its state changed by AQP7 [PMID 11972053, 32406909]; AQP9 [PMID 11972053, 19341753, 32406909]; AS3MT [PMID 28537708, 32406909]; CTSL [PMID 23968587, 32406909]; GSTO1 [PMID 16930657, 32406909]; OGA; PNP [PMID 12928150, 19248796, 32406909]; SLCO1B1 [PMID 16479312, 32406909].
NCOA5 is affected by 2,2',4,4'-Tetrabromodiphenyl ether [PMID 19095052]; 2,3,7,8-tetrachlorodibenzodioxine [PMID 21570461, 22574217]; FR900359 [PMID 37730182]; N-methyl-4-phenylpyridinium [PMID 24810058]; aristolochic acid A [PMID 33212167]; arsenite(3-) [PMID 32406909]; atrazine [PMID 22378314, 25929836]; avobenzone [PMID 31016361]; benzo[a]pyrene diol epoxide I [PMID 19150397, 20382639]; caffeine [PMID 35688186]; coumarin [PMID 35688186]; cyclosporin A [PMID 25562108]; dioxygen [PMID 24236059]; doxorubicin [PMID 29803840]; enzyme inhibitor [PMID 23301498]; iron dichloride [PMID 35984750]; ivermectin [PMID 32959892]; lead(0) [PMID 28903495]; leflunomide [PMID 28988120]; niclosamide [PMID 31398420, 36318118]; perfluorooctanoic acid [PMID 26879310]; ribonucleotide; rotenone [PMID 29955902]; valproic acid [PMID 17292431, 19101580, 20546886, 21427059, 23179753, 25979313 and 1 more].
NCOA5 is in a complex with G3BP1.